Pathway figure: NFKB pathway including targets and drugs that could be employed to inhibit it
Paper: Therapeutic Targeting of Signaling Pathways Related to Cancer Stemness. Asunción Espinosa-Sánchez, et al. Front Oncol. 2020;10:1533. PMC7479251, F3
Candidate Homo sapiens genes, from OCR of the figure and alias matching: NFKB1, NFKB2, REL, RELA, RELB, TNF, TNFRSF11A, CD40, CHUK, NLK

Caption: NF-κB pathway including targets and drugs that could be employed to inhibit it. (Left) canonical NF-κB signaling. (Right) non-canonical NF-κB signaling.
